Pathway: S-adenosyl-L-methionine biosynthesis
Organism: Baumannia cicadellinicola subsp. Homalodisca coagulata

Class: Amino-acid biosynthesis

Sub-pathway: S-adenosyl-L-methionine from L-methionine
Step 1 of 1: S-adenosylmethionine synthase, gene metK (BCI_0015), UniProt Q1LU70, EC 2.5.1.6
  L-methionine + ATP + H2O = S-adenosyl-L-methionine + phosphate + diphosphate [RHEA:21080]
  Cofactors: Mg(2+), K(+)
  Location: Cytoplasm
  Evidence for the pathway: by sequence model
